Simplified PETC and EET pathway in cyanobacteria
Living Photoanodes
for Solar-Driven Water Oxidation. Rachel M. Egan, et al. Chem Rev. 2026 Feb 23;126(5). PMC12983203, F3

Simplified PETC and EET pathway in cyanobacteria. Electrons liberated from water oxidation in the oxygen-evolving complex (OEC) of Photosystem II (PSII) are transferred along the chain via the plastoquinone (PQ) pool, Cytochrome b 6 f (Cyt b 6 f), plastocyanin (Pc), Photosystem I (PSI), and ferredoxin (Fd), culminating with NADPH generation by ferredoxin-NADP+ reductase (FNR). The proton gradient established across the thylakoid membrane during electron transport is used to drive ATP synthesis by ATP synthase (ATP-ase). NADPH may be used for respiration by the respiratory electron transport chain (RETC), carbon dioxide fixation by the Calvin-Benson-Bassham (CBB cycle) or it may reduce the proposed small diffusional mediator (Xox/Xred) involved in EET. The oxidative pentose phosphate (OPP) pathway is also implicated in EET, through its role in generating NADPH in the dark. The exact mechanism by which Xox/Xred interacts with the PETC and is transported across the cytoplasmic membrane, the periplasm (which includes a peptidoglycan layer), the outer membrane, the surface layer (S-layer) and the extracellular polymeric substances (EPS) is unknown. Points in the pathway that have been inhibited chemically or through genetic modifications to investigate the EET pathway are marked with an asterisk (*)
